microRNA: cel-miR-57-5p
Species: Caenorhabditis elegans
Database: miRTarBase
Content: experimentally tested microRNA to target interactions; genes are those of the organism named

Repressed targets with strong evidence (1):
- nob-1 (Homeobox protein nob-1): GFP reporter assay, In situ hybridization, Northern blot, qRT-PCR; PMID 20824072
